MNXR116084: nicotinate dehydrogenase (cytochrome)

Reaction: 2 an oxidized cytochrome (MNXM168755) + nicotinate (MNXM274) + H2O (WATER) = 2 a reduced cytochrome (MNXM169001) + 2 H(+) (MNXM1) + 6-hydroxynicotinate (MNXM773)
Mass and charge balanced.
Compounds:
- an oxidized cytochrome (MNXM168755; metacycM:Oxidized-cytochromes), C34H32FeN4O4S2*2, charge -1, SMILES [*]SC(C)C1=C(C)C2=CC3=C(C(C)S[*])C(C)=C4C=C5C(C)=C(CCC(=O)[O-])C6=[N+]5[Fe-]5(N7C(=CC1=[N+]25)C(C)=C(CCC(=O)[O-])C7=C6)N43
- nicotinate (MNXM274; chebi:32544), C6H4NO2, charge -1, SMILES O=C([O-])C1=CN=CC=C1
- H2O (WATER; mnx:WATER), H2O, charge 0, SMILES [H]O[H]
- a reduced cytochrome (MNXM169001; metacycM:Reduced-cytochromes), C34H32FeN4O4S2*2, charge -2, SMILES [*]SC(C)C1=C(C)C2=CC3=C(C(C)S[*])C(C)=C4C=C5C(C)=C(CCC(=O)[O-])C6=[N+]5[Fe-2]5(N7C(=CC1=[N+]25)C(C)=C(CCC(=O)[O-])C7=C6)N43
- H(+) (MNXM1; mnx:PROTON), H, charge 1, SMILES [H+]
- 6-hydroxynicotinate (MNXM773; chebi:57664), C6H4NO3, charge -1, SMILES O=C([O-])C1=CC=C(O)N=C1
EC numbers: 1.17.2.1 (nicotinate dehydrogenase (cytochrome))

The same reaction in each source database:
- MetaCyc NICOTINATE-DEHYDROGENASE-RXN: nicotinate + H2O + 2 an oxidized cytochrome => 6-hydroxynicotinate + 2 a reduced cytochrome + 2 H+
- ModelSEED rxn45880: H2O + Niacin + 2 Oxidized-cytochromes = 2 H+ + 6-Hydroxynicotinate + 2 Reduced-cytochromes
